Pathway figure: Genomic variants from RNA-seq for goats resistant or susceptible to gastrointestinal nematode infection
Paper: Genomic variants from RNA-seq for goats resistant or susceptible to gastrointestinal nematode infection. Hadeer M. Aboshady, et al. PLoS One. 2021;16(3):e0248405. PMC7959398, Fig 7
Text mining of the figure suggests these Homo sapiens genes: CTLA4, LCK, CD48, CBL, CD3E, FYN, CD38, LAT, ITK, GRB2, TNF, CDK4, BCL10, DAO, ICOS

Caption: . Number of genomic variants for each gene in the T cell receptor signalling pathway in the resistant animals.
